Curated chemical-gene interactions, Comparative Toxicogenomics Database
Organism: Mus musculus

The compound results in increased expression of mRNA:
- Areg (PMID 19022889)
- Ido1 (PMID 18367319)

Interactions in context:
- the compound inhibits the reaction [Estrogens, Conjugated (USP) results in increased expression of AREG mRNA] (PMID 19022889)
- [Progesterone co-treated with the compound] results in increased expression of DEFB1 mRNA (PMID 18367319)
- the compound inhibits the reaction [Estradiol results in increased expression of IDO1 mRNA] (PMID 18367319)
- the compound inhibits the reaction [Estradiol results in increased expression of P2RY14 mRNA] (PMID 18367319)
- [Progesterone co-treated with the compound] results in increased expression of SPINK1 mRNA (PMID 18367319)

Compound: Lasofoxifene (MeSH C111332)
